# hsa-miR-3912-5p

Organism: Homo sapiens
Source: miRTarBase
Content: experimentally tested microRNA to target interactions; genes are those of the organism named

Weak evidence from HITS-CLIP, PMID 19536157 (1):
- TRIOBP (TRIO and F-actin binding protein)

Weak evidence from HITS-CLIP, PMID 21572407 (1):
APOL4

Weak evidence from HITS-CLIP, PMID 23313552 (1):
- PACRGL (parkin coregulated like)

Weak evidence from HITS-CLIP, PMID 23824327 (13):
- IKZF3 (IKAROS family zinc finger 3)
- PCNX1 (pecanex 1)
- CYLC2 (cylicin 2)
- COMMD2 (COMM domain containing 2)
- ZNF417 (zinc finger protein 417)
- RAB43 (RAB43, member RAS oncogene family)
- CD59 (CD59 molecule (CD59 blood group))
- RBM33 (RNA binding motif protein 33)
- BACE2 (beta-secretase 2)
- PURB (purine rich element binding protein B)
- MON1B (MON1 vesicular trafficking associated B)
- BSN (bassoon presynaptic cytomatrix protein)
- NFE2L1 (NFE2 like bZIP transcription factor 1)

Weak evidence from PAR-CLIP, PMID 20371350 (4):
- SIX4 (SIX homeobox 4)
- CELF1 (CUGBP Elav-like family member 1)
- MAGI2 (membrane associated guanylate kinase, WW and PDZ domain containing 2)
- VAV3 (vav guanine nucleotide exchange factor 3)

Weak evidence from PAR-CLIP, PMID 21572407 (7):
CSRNP3, RLIM, GFPT1, CDKN1B, GDF11, DYRK2, CYP26B1

Weak evidence from PAR-CLIP, PMID 22012620 (9):
- CCN1 (cellular communication network factor 1)
- CHMP3 (charged multivesicular body protein 3)
- CYP2C19 (cytochrome P450 family 2 subfamily C member 19)
- FBXL7 (F-box and leucine rich repeat protein 7)
- NOX5 (NADPH oxidase 5)
- NR2E1 (nuclear receptor subfamily 2 group E member 1)
- RNF103-CHMP3 (RNF103-CHMP3 readthrough)
- SHC3 (SHC adaptor protein 3)
- SLC38A2 (solute carrier family 38 member 2)

Weak evidence from PAR-CLIP, PMID 22100165 (2):
BICC1, CAMK2N1

Weak evidence from PAR-CLIP, PMID 22291592 (2):
COQ10B ZNF607

Weak evidence from PAR-CLIP, PMID 23446348 (5):
DUSP5, NFIB, NRF1, PLXDC2, ZNF620

Weak evidence from PAR-CLIP, PMID 23592263 (4):
MAX, SESN2, WSB1, ZNF460

Weak evidence from PAR-CLIP, PMID 24398324 (1):
CEP135

Weak evidence from PAR-CLIP, PMID 26701625 (2):
ARHGDIA, PYCR1

Weak evidence from PAR-CLIP, PMID 27292025 (1):
POFUT3
